Pathway: polypeptide chain elongation
Organism: Streptococcus pyogenes serotype M6 (strain ATCC BAA-946 / MGAS10394)

Class: Protein biosynthesis

Member: Elongation factor P, gene efp (M6_Spy1536), UniProt Q5XA92
  Location: Cytoplasm
  Function: Involved in peptide bond synthesis. Stimulates efficient translation and peptide-bond synthesis on native or reconstituted 70S ribosomes in vitro. Probably functions indirectly by altering the affinity of the ribosome for aminoacyl-tRNA, thus increasing their reactivity as acceptors for peptidyl transferase (By similarity).
